Reaction: (2,1-beta-D-Fructosyl)n + H2O <-> (2,1-beta-D-Fructosyl)n-1 + beta-D-Fructose (SABIO-RK)

Aspergillus tamarii: inulinase (EC 3.2.1.7). Source: Immobilization of thermostable exo-inulinase from mutant thermophilic Aspergillus tamarii-U4 using kaolin clay and its application in inulin hydrolysis (PMID 30733744).
  - (2,1-beta-D-Fructosyl)n => beta-D-Fructose + (2,1-beta-D-Fructosyl)n-1; rate law Michaelis-Menten; 50 °C; Km((2,1-beta-D-Fructosyl)n) 0.00039 M, Vmax 7.017e-08 mol/s
  - (2,1-beta-D-Fructosyl)n => (2,1-beta-D-Fructosyl)n-1 + beta-D-Fructose; rate law Michaelis-Menten; 50 °C; Vmax 6.683e-08 mol/s, Km((2,1-beta-D-Fructosyl)n) 0.00037 M
Helianthus tuberosus: inulinase (EC 3.2.1.7). Source: Enhancement of L-lactic acid production in Lactobacillus casei from Jerusalem artichoke tubers by kinetic optimization and citrate metabolism (PMID 20134240).
  - (2,1-beta-D-Fructosyl)n + H2O => (2,1-beta-D-Fructosyl)n-1 + beta-D-Fructose; tissue tuber; rate law Michaelis-Menten; 30 °C; Km((2,1-beta-D-Fructosyl)n) 0.0683 M, Vmax 0.007937 mol s^-1 g^-1
  - (2,1-beta-D-Fructosyl)n + H2O => (2,1-beta-D-Fructosyl)n-1 + beta-D-Fructose; tissue tuber; rate law Michaelis-Menten; 40 °C; Vmax 0.0119 mol s^-1 g^-1, Km((2,1-beta-D-Fructosyl)n) 0.0591 M
  - (2,1-beta-D-Fructosyl)n + H2O => beta-D-Fructose + (2,1-beta-D-Fructosyl)n-1; tissue tuber; rate law Michaelis-Menten; 50 °C; Vmax 0.01516 mol s^-1 g^-1, Km((2,1-beta-D-Fructosyl)n) 0.0349 M